Relations of Homo sapiens MIR299 in Comparative Toxicogenomics Database, through Pathway Commons

MIR299 is affected by Silver [PMID 26551752]; arsenite(3-) [PMID 22728250]; benzo[a]pyrene [PMID 27901495]; hydrogen peroxide [PMID 26339600]; methylisothiazolinone [PMID 31629900]; progesterone [PMID 22950660].